Curated chemical-gene interactions, Comparative Toxicogenomics Database
Organism: Bos taurus

The compound binds to protein:
- RPE65 (PMID 16262246)

Compound: retinol palmitate (MeSH C014794)
